Organism: Arabidopsis thaliana (Mouse-ear cress)

Member: L-galactono-1,4-lactone dehydrogenase, mitochondrial, gene GLDH (At3g47930), UniProt Q9SU56, EC 1.3.2.3
  L-galactono-1,4-lactone + 4 Fe(III)-[cytochrome c] => L-dehydroascorbate + 4 Fe(II)-[cytochrome c] + 5 H(+) [RHEA:32367] PMID:18190525
  L-gulono-1,4-lactone + 2 Fe(III)-[cytochrome c] => L-ascorbate + 2 Fe(II)-[cytochrome c] + 3 H(+) [RHEA:47248] PMID:18190525
  Cofactors: FAD
  Location: Mitochondrion membrane; Single-pass membrane protein
  Evidence for the pathway: curator inference
Member: Probable L-gulonolactone oxidase 1, gene GULLO1 (At1g32300), UniProt Q9C614, EC 1.1.3.8
  L-gulono-1,4-lactone + O2 = L-ascorbate + H2O2 + H(+) [RHEA:32363]
  Cofactors: FAD
  Function: May be involved in the biosynthesis of ascorbic acid.
  Evidence for the pathway: curator inference (PMID:20622436)
Member: L-gulonolactone oxidase 2, gene GULLO2 (At2g46750), UniProt Q6NQ66, EC 1.1.3.8
  L-gulono-1,4-lactone + O2 = L-ascorbate + H2O2 + H(+) [RHEA:32363] PMID:20622436
  Cofactors: FAD
  Evidence for the pathway: experimental (PMID:20622436)
Member: L-gulonolactone oxidase 3, gene GULLO3 (At5g11540), UniProt Q9LYD8, EC 1.1.3.8
  L-gulono-1,4-lactone + O2 = L-ascorbate + H2O2 + H(+) [RHEA:32363] PMID:20622436
  Cofactors: FAD
  Location: Vacuole
  Function: Catalyzes the oxidation of L-gulono-1,4-lactone to ascorbic acid (PubMed:20622436). L-gulono-1,4-lactone is oxidized to hydrogen peroxide and L-xylo-hexulonolactone which spontaneously isomerizes to L-ascorbate (By similarity).
  Evidence for the pathway: experimental (PMID:20622436)
Member: Probable L-gulonolactone oxidase 4, gene GULLO4 (At5g56490), UniProt Q9FM82, EC 1.1.3.8
  L-gulono-1,4-lactone + O2 = L-ascorbate + H2O2 + H(+) [RHEA:32363]
  Cofactors: FAD
  Evidence for the pathway: curator inference (PMID:20622436)
Member: L-gulonolactone oxidase 5, gene GULLO5 (At2g46740), UniProt O81030, EC 1.1.3.8
  L-gulono-1,4-lactone + O2 = L-ascorbate + H2O2 + H(+) [RHEA:32363] PMID:20622436
  Cofactors: FAD
  Evidence for the pathway: experimental (PMID:20622436)
Member: Probable L-gulonolactone oxidase 6, gene GULLO6 (At2g46760), UniProt O81032, EC 1.1.3.8
  L-gulono-1,4-lactone + O2 = L-ascorbate + H2O2 + H(+) [RHEA:32363]
  Cofactors: FAD
  Function: May be involved in the biosynthesis of ascorbic acid.
  Evidence for the pathway: curator inference (PMID:20622436)
Member: Probable truncated L-gulonolactone oxidase 7, mitochondrial, gene GULLO7 (At5g56470), UniProt Q9FM84, EC 1.1.3.8
  L-gulono-1,4-lactone + O2 = L-ascorbate + H2O2 + H(+) [RHEA:32363]
  Location: Mitochondrion
  Function: May be involved in the biosynthesis of ascorbic acid.
  Evidence for the pathway: curator inference (PMID:20622436)

Pathway: L-ascorbate biosynthesis (cofactor biosynthesis) in Arabidopsis thaliana (Mouse-ear cress).
